MNXR167621: reaction in the MetaNetX namespace

Reaction: (2E,21Z,24Z,27Z,30Z)-hexatriacontapentaenoyl-CoA + H2O = (3R)-hydroxy-(21Z,24Z,27Z,30Z)-hexatriacontatetraenoyl-CoA
Mass and charge balanced.

The same reaction in each source database:
- Rhea 39411: (3R)-hydroxy-(21Z,24Z,27Z,30Z)-hexatriacontatetraenoyl-CoA = (2E,21Z,24Z,27Z,30Z)-hexatriacontapentaenoyl-CoA + H2O
